Phosphorylase-a (cpd27867) in ModelSEED biochemistry

Synonyms: a phosphorylase a

MetaCyc Phosphorylase-a

Formed in:
- 2 ATP + Phosphorylase-b <=> 2 ADP + Phosphorylase-a (rxn17686, EC 2.7.11.19)
Consumed in:
- 4 H2O + Phosphorylase-a <=> 4 Phosphate + Phosphorylase-b (rxn20593, EC 3.1.3.17)